3-dehydrocholate (cpd23431) in ModelSEED biochemistry

formula C24H37O5, charge -1, mass 406.0; SMILES C[C@H](CCC(=O)[O-])[C@H]1CC[C@H]2[C@@H]3[C@H](O)C[C@@H]4CC(=O)CC[C@]4(C)[C@H]3C[C@H](O)[C@]12C; InChIKey OEKUSRBIIZNLHZ-DJDNIQJZSA-M

Synonyms: (5beta,7alpha,12alpha)-7,12-dihydroxy-3-oxocholan-24-oate; 3-dehydrocholic acid; 3-oxocholate; 7alpha,12alpha-dihydroxy-3-oxo-5beta-cholan-24-oate

MetaCyc CPD-12452; ChEBI 87736

Formed in:
- NAD + Cholate <=> NADH + H+ + 3-dehydrocholate (rxn21854, EC 1.1.1.-)
- NADP + Cholate <=> NADPH + H+ + 3-dehydrocholate (rxn40732, EC 1.1.1.392)
- NADP + isocholate <=> NADPH + H+ + 3-dehydrocholate (rxn42013)
Consumed in:
- NADH + H+ + 3-dehydrocholate <=> NAD + isocholate (rxn21855)